TAOK3 (TAO kinase 3)
Homo sapiens, PhosphoSitePlus regulatory sites

Protein type: EC 2.7.11.1; KINASE; Kinase, protein; Protein kinase, STE; Protein kinase, Ser/Thr (non-receptor)
UniProt: Q9H2K8

Modified sites with a known effect (4):
- T181 phosphorylation: PANSFVGtPYWMAPE | domain Pkinase | process: cell growth, inhibited | PMID 38166031
- Y183 phosphorylation: NSFVGTPyWMAPEVI | domain Pkinase | process: cell growth, inhibited | PMID 38166031
- Y256 phosphorylation: SFRRFVDyCLQKIPQ | domain Pkinase | function: phosphorylation; enzymatic activity, induced | process: cell growth, induced; translation, inhibited | note: inhibits JNK phosphorylation | PMID 38166031
- S324 phosphorylation: RNGPLNEsQEDEEDS | function: activity, induced; phosphorylation; enzymatic activity, induced | process: cell cycle regulation; cell growth, induced; translation, inhibited | note: inhibits JNK phosphorylation | PMID 17396146; 38166031
